Germ cells
Organism: Homo sapiens
Source: PanglaoDB, cell type

Members (166):
- A2APA5, ACTRT2, ACYP1, ADAM30, ADAM32, ADAM33, AKAP4, AQP11, ATL3, BCL2L14, BRCA1, CABS1, CAMK4, CATSPERZ, CBY2, CCDC30, CCDC54, CCDC91, CDRT4, CETN1, CHEK1, CIMIP4, COX6B2, COX7B2, COX8C, CREB3L4, CREB5, CREM, CRISP2, CST8, DAZL, DDX4, DKKL1, DMC1, DMRT1, DMRTB1, DNAAF1, DNAH6, DNAJB3, DYNLT1, EGFR, EGR4, FABP9, FAM229A, FHL5, FKBP6, GALNTL5, GAPDHS, GARIN5A, GCNA
- GGNBP1, GSG1, GSTT4, GTSF1, H1-7, H1-9P, H2AB1, HASPIN, HMGB4, HOOK1, HSPB9, IQCF1, IQCF3, IRGC, KIF2B, LDHC, LELP1, LRRC18, LRRC46, LRRC57, MAEL, MAGEA4, MARCHF11, MDN1, MEIG1, MKI67, MLF1, MLH3, MORN5, MOV10L1, MRPL14, MS4A5, MYO1D, NR6A1, NUPR2, O09035, ODF2, OSBP2, OTUB2, P00015, P05214, P19473, PARN, PDCL2, PGAM2, PGK2, PHF13, PHF7, PIWIL2, PLAAT5
- POU5F1, PPP3R2, PRM1, PRM2, PRM3, Q8K4K1, Q99MV2, Q9DAC0, Q9DAR1, Q9JJL0, RBAKDN, RNF151, ROPN1, ROPN1L, RSBN1L, RSPH1, SCP2D1, SLC25A31, SLFNL1, SMC1B, SMCP, SMIM24, SOHLH1, SORD, SPA17, SPAG6, SPATA12, SPATA18, SPATA19, SPATA20, SPATA24, SPATA3, SPATA33, SPATA4, SPATA46, SPINK2, SPZ1, STRA8, SYCP1, TAF7L, TCP11, TEKT1, TESMIN, TEX101, TEX15, TEX35, TFAP2C, TMCO2, TMCO5A, TMEM247
- TMEM53, TNP1, TNP2, TPPP2, TSACC, TSKS, TSSK1B, TSSK2, TSSK3, TSSK6, TULP2, WDR5, ZAR1, ZMYND19, ZNRF4, ZPBP2